Pathway figure: Schematic of the glycerol metabolic pathway in E
Paper: Structure of glycerol-3-phosphate dehydrogenase, an essential monotopic membrane enzyme involved in respiration and metabolism. Joanne I. Yeh, et al. Proc Natl Acad Sci U S A. 2008 Mar 4;105(9):3280-3285. PMC2265192, F1

Caption: Schematic of the glycerol metabolic pathway in E. coli. Protein members of the glycerol metabolic pathway includes glycerol facilitator (GlpF/AQP), a member of the aquaporin family of major intrinsic proteins. The soluble glycerol kinase (GK) phosphorylates glycerol to G3P. Another membrane protein constituent of this pathway is the transporter for the uptake of G3P (GlpT) with concomitant exit of Pi. Oxidation of G3P to DHAP is catalyzed by the monotopic membrane enzyme, glycerol-3-phosphate dehydrogenase (GlpD), a primary dehydrogenase. Concurrent with oxidation of G3P is reduction of flavin adenine dinucleotide (FAD) to FADH2, which passes on electrons to ubiquinone (UQ) forming the reduced form (UQH2) and ultimately shuttling electrons to oxygen or nitrate.
